LDLRAD2 (Homo sapiens): relations recorded in Comparative Toxicogenomics Database

LDLRAD2 is affected by Licochalcone B [PMID 33647349]; Resveratrol [PMID 23557933]; aristolochic acid A [PMID 33212167]; benzo[a]pyrene [PMID 25690898, 27901495]; sodium arsenite [PMID 34032870].